Reaction: UDP + N-Acetyl-D-glucosaminyl archaetidylinositol = UDP-N-acetyl-alpha-D-glucosamine + 2,3-O-phytanyl-sn-glycero-1-phospho-myo-inositol
Not balanced or not checked.
Compounds:
- UDP (MNXM1102128; chebi:58223), C9H11N2O12P2, charge -3, SMILES O=C1C=CN([C@@H]2O[C@H](COP(=O)([O-])OP(=O)([O-])[O-])[C@@H](O)[C@H]2O)C(=O)N1
- N-Acetyl-D-glucosaminyl archaetidylinositol (MNXM7560; biggM:agdpgpi)
- UDP-N-acetyl-alpha-D-glucosamine (MNXM1104529; chebi:57705), C17H25N3O17P2, charge -2, SMILES CC(=O)N[C@H]1[C@@H](OP(=O)([O-])OP(=O)([O-])OC[C@H]2O[C@@H](N3C=CC(=O)NC3=O)[C@H](O)[C@@H]2O)O[C@H](CO)[C@@H](O)[C@@H]1O
- 2,3-O-phytanyl-sn-glycero-1-phospho-myo-inositol (MNXM5438; biggM:dpgpi)

The same reaction in each source database:
- BiGG: H+ + UDP C9H11N2O12P2 + N-Acetyl-D-glucosaminyl archaetidylinositol = UDP-N-acetyl-D-glucosamine + 2,3-O-phytanyl-sn-glycero-1-phospho-myo-inositol
- ModelSEED: UDP-N-acetylglucosamine + 2,3-O-phytanyl-sn-glycero-1-phospho-myo-inositol = UDP + N-Acetyl-D-glucosaminyl archaetidylinositol

Names: archaeatidylinositol N-acetylglucosaminyltransferase; AGAIAGT

Source identifiers: BiGG AGAIAGT, ModelSEED rxn10430
MetaNetX MNXR190615
